HEXA: pathway-derived functional interactions
Reactome functional interaction network. Organism: Homo sapiens.

HEXA acts on [catalysis] GM2A, PSAP.
HEXA is functionally linked, without direction, to [same complex] HEXB.